methylphosphonate degradation I

Organism: Pseudomonas aeruginosa PAO1
Source: PAMDB

Proteins:
PvdT (pvdT, PA2390)

Metabolites:
Water; Methane; Pyrophosphate; Adenine; Hydrogen Ion; Adenosine triphosphate; Ribose 1,5-bisphosphate